Organism: Rattus norvegicus
Source: CORUM 5.0

Subunits:
- Fkbp1a
- Mtor

Complex: Fkbp1a-Mtor complex